Sun2 (MGI:MGI:2443011)
Organism: Mus musculus
Type: Gene Ontology causal activity model

Annotated activities:
- Sun2 acts causally upstream of or within nuclear envelope organization [GO_REF:0000008]
- Sun2 has protein binding; input Tmem201 [PMID 22349700]
- Sun2 has protein binding; input Lmna [PMID 16380439]
Other statements:
- Sun2 (located in chromosome, telomeric region (part of testis; part of spermatocyte)) [PMID 17452644]
- Sun2 (located in chromosome, telomeric region) [GO_REF:0000008]
- Sun2 (located in condensed nuclear chromosome (part of spermatocyte; part of testis)) [PMID 17452644]
- Sun2 (located in condensed nuclear chromosome) [GO_REF:0000008]
- Sun2 (located in nuclear envelope (part of spermatocyte; part of testis)) [PMID 17452644]
- Sun2 (located in nuclear envelope) [GO_REF:0000008]